Possible Homo sapiens genes, matched automatically to the figure's text: MT-CO2, CTNNB1, APC, GSK3B, TCF7L2, CCND1, MYC

Caption: Proposed mechanisms of aspirin, the single nucleotide polymorphism rs6983267, and their interaction on the WNT/CTNNB1 pathway. A) Aspirin dampens CTNNB1 signaling through inhibition of PTGS (COX)–mediated synthesis of PGE2. PGE2 stimulates the CTNNB1 pathway through EP2 receptors, coupling the heterotrimeric G proteins of the Gs family and inhibiting the CTNNB1 destruction complex. This leads to release of GSK-3β from the complex, thereby blocking phosphorylation and destruction of CTNNB1. Subsequently, CTNNB1 accumulates in the cytoplasm, eventually translocating into the nucleus and complexing with the TCF/LEF family transcription factor TCF7L2, thereby promoting expression of target oncogenes, including MYC and CCND1, which promote colorectal tumorigenesis. B) Through COX-independent pathways, aspirin also inhibits CTNNB1 signaling by directly inducing phosphorylation and subsequent degradation of CTNNB1. C) The T allele of the single nucleotide polymorphism rs6983267 impairs binding of CTNNB1/TCF7L2, downregulating expression of MYC, the oncogene most proximate to rs6983267. Aspirin lowers level of CTNNB1 (A and B), further impairing binding of CTNNB1/TCF7L2. D) In contrast, the G allele of rs6983267 leads to constitutively active binding of CTNNB1/TCF7L2 and expression of MYC, promoting carcinogenesis. Thus, among individuals with only G allele, binding of CTNNB1/TCF7L2 is less sensitive to nuclear CTNNB1 levels, resulting in relative resistance to the effect of aspirin on inhibition of CTNNB1 accumulation.
Paper: Aspirin Use, 8q24 Single Nucleotide Polymorphism rs6983267, and Colorectal Cancer According to CTNNB1 Alterations. Hongmei Nan, et al. J Natl Cancer Inst. 2013 Dec 18;105(24):1852-1861. PMC3866156, Figure 1
Pathway figure: Proposed mechanisms of aspirin, the single nucleotide polymorphism rs6983267, and their interaction on the WNT/CTNNB1 pathway
